A KEGG ortholog group

Reactions catalysed
Acetyl-CoA + Orthophosphate <=> CoA + Acetyl phosphate (R00230)
Propanoyl-CoA + Orthophosphate <=> Propanoyl phosphate + CoA (R00921)

Pathways
Taurine and hypotaurine metabolism (map00430)
Pyruvate metabolism (map00620)
Propanoate metabolism (map00640)
Methane metabolism (map00680)
Carbon fixation pathways in prokaryotes (map00720)
Metabolic pathways (map01100)
Microbial metabolism in diverse environments (map01120)
Carbon metabolism (map01200)

Modules
Methanogenesis, acetate => methane (M00357)
Phosphate acetyltransferase-acetate kinase pathway, acetyl-CoA => acetate (M00579)

Functional classification
Enzymes > 2. Transferases > 2.3  Acyltransferases > 2.3.1  Transferring groups other than aminoacyl groups > 2.3.1.8  this ortholog

The ortholog described above: phosphate acetyltransferase
KEGG ortholog K00625
Symbol: pta
EC: 2.3.1.8

Genes in model organisms
Bacillus subtilis subsp. subtilis 168: eutD

Cross-references
COG: COG0280
GO: 0008959

References
Latimer MT and Ferry JG. Cloning, sequence analysis, and hyperexpression of the genes encoding phosphotransacetylase and acetate kinase from Methanosarcina thermophila. J Bacteriol 175:6822-9 (1993) PMID:8226623
